Pathway figure: Angiogenic Factor AGGF1 Activates Autophagy with an Essential Role in Therapeutic Angiogenesis for Heart Disease
Paper: Angiogenic Factor AGGF1 Activates Autophagy with an Essential Role in Therapeutic Angiogenesis for Heart Disease. Qiulun Lu, et al. PLoS Biol. 2016 Aug;14(8):e1002529. PMC4981375, F10
Automatic matches of the figure's words to Homo sapiens gene names (unchecked): MAPK10, ATG14, MAPK9, BCL2, AGGF1, PIK3C3, MAPK8

Caption: . Schematic diagram showing the molecular signaling pathway for AGGF1-induced autophagy and angiogenesis.
